MNXR171396: reaction in the MetaNetX namespace

Reaction: FMNH2 (MNXM1107623) + 4-hydroxyphenylacetate (MNXM735208) + O2 (MNXM735438) = FMN (MNXM1364148) + H(+) (MNXM1) + 3,4-dihydroxyphenylacetate (MNXM645) + H2O (WATER)
Mass and charge balanced.
Compounds:
- FMNH2 (MNXM1107623; chebi:57618), C17H21N4O9P, charge -2, SMILES CC1=C(C)C=C2C(=C1)NC1=C(NC(=O)NC1=O)N2C[C@H](O)[C@H](O)[C@H](O)COP(=O)([O-])[O-]
- 4-hydroxyphenylacetate (MNXM735208; chebi:48999), C8H7O3, charge -1, SMILES O=C([O-])CC1=CC=C(O)C=C1
- O2 (MNXM735438; chebi:15379), O2, charge 0, SMILES O=O
- FMN (MNXM1364148; chebi:58210), C17H18N4O9P, charge -3, SMILES CC1=C(C)C=C2C(=C1)N=C1C(=O)[N-]C(=O)N=C1N2C[C@H](O)[C@H](O)[C@H](O)COP(=O)([O-])[O-]
- H(+) (MNXM1; mnx:PROTON), H, charge 1, SMILES [H+]
- 3,4-dihydroxyphenylacetate (MNXM645; chebi:17612), C8H7O4, charge -1, SMILES O=C([O-])CC1=CC=C(O)C(O)=C1
- H2O (WATER; mnx:WATER), H2O, charge 0, SMILES [H]O[H]

The same reaction in each source database:
- Rhea 59880: 4-hydroxyphenylacetate + FMNH2 + O2 = 3,4-dihydroxyphenylacetate + FMN + H2O + H(+)
